Automatic matches of the figure's words to Mus musculus gene names (unchecked): Gpr52, gs, Gs

Caption: A potential sign transduction pathway for GPR52.
Paper: Insights into the Promising Prospect of G Protein and GPCR-Mediated Signaling in Neuropathophysiology and Its Therapeutic Regulation. Md. Mominur Rahman, et al. Oxid Med Cell Longev. 2022;2022:8425640. PMC9519337, F3
Pathway figure: Insights into the Promising Prospect of G Protein and GPCR-Mediated Signaling in Neuropathophysiology and Its Therapeutic Regulation
